ATP5C1: innate immunity interactions
Curated in InnateDB. Organism: Homo sapiens.

- ADRB2 physically associates with ATP5C1 (physical association). affinity chromatography technology, epithelial cell, embryonic kidney cell line, PMID 23798571
- APP physically associates with ATP5C1 (physical association). protein array, PMID 21832049
- RNF2 (RING1B) physically associates with ATP5C1 (physical association). anti bait coimmunoprecipitation, epithelial cell, prostate gland, PMID 24457600